# (2S)-2-{[1-(R)-carboxyethyl]amino}pentanoate dehydrogenase (NAD+, L-aminopentanoate-forming)
KEGG reaction R03732

Equation:
(2S)-2-{[1-(R)-Carboxyethyl]amino}pentanoate + NAD+ + H2O <=> L-Norvaline + Pyruvate + NADH + H+

Compounds:
- H2O (C00001, H2O)
- NAD+ (C00003, C21H28N7O14P2)
- NADH (C00004, C21H29N7O14P2)
- Pyruvate (C00022, C3H4O3)
- H+ (C00080, H)
- L-Norvaline (C01826, C5H11NO2)
- (2S)-2-{[1-(R)-Carboxyethyl]amino}pentanoate (C06326, C8H15NO4)

Substrate-product pairs:
- NAD+ / NADH (RC00001)
- L-Norvaline / (2S)-2-{[1-(R)-Carboxyethyl]amino}pentanoate (RC00283)
- Pyruvate / (2S)-2-{[1-(R)-Carboxyethyl]amino}pentanoate (RC00581)

Enzymes:
- opine dehydrogenase (EC 1.5.1.28)

Cross-references:
- RHEA: 21595
